Organism: Homo sapiens

Regulation collected from pathway and interaction resources:
- ABL1 (Tyrosine-protein kinase ABL1) activates [this gene product] [PhosphoSite, RLIMS-P, SIGNOR, Sparser, iPTMnet; PMID 26235616, 26693507, 29127155, 27515256]
- Phosphorylation at Tyr223 by ABL1 [PhosphoSite, RLIMS-P, SIGNOR, Sparser; PMID 26235616, 27515256]
- Binding partners, no direction known: CFTR [HINT, SPIKE; PMID 17110338, 26618866, 29924966, 17145710]

Intercellular roles and location: intracellular

Target: AHSA1
Identifier: O95433
Protein name: Activator of 90 kDa heat shock protein ATPase homolog 1